Curated chemical-gene interactions, Comparative Toxicogenomics Database
Organism: Homo sapiens

Interactions in context:
- EWSR1 protein affects the reaction [PLD2 protein promotes the reaction [PDGFB protein results in increased abundance of the compound]] (PMID 15919668)
- IL1B protein results in increased abundance of the compound (PMID 11854442)
- KDR protein affects the reaction [VEGFA protein results in increased abundance of the compound] (PMID 14704231)
- PLD2 protein promotes the reaction [PDGFB protein results in increased abundance of the compound] (PMID 15919668)
- PLD1 protein results in increased chemical synthesis of the compound (PMID 14640974)
- TNF protein inhibits the reaction [Carbachol results in increased abundance of the compound] (PMID 11245595)
- bisindolylmaleimide I inhibits the reaction [VEGFA protein results in increased abundance of the compound] (PMID 14704231)
- rottlerin inhibits the reaction [VEGFA protein results in increased abundance of the compound] (PMID 14704231)
- Staurosporine inhibits the reaction [VEGFA protein results in increased abundance of the compound] (PMID 14704231)
- SU 5614 inhibits the reaction [VEGFA protein results in increased abundance of the compound] (PMID 14704231)
- VEGFA protein results in increased abundance of the compound (PMID 14704231)

Compound: phosphatidylbutanol (MeSH C068564)
